Reactions and enzymes of one metabolic pathway
1. L-phenylalanine + dioxygen + 5,6,7,8-tetrahydropteridine = L-tyrosine + 4a-hydroxytetrahydropteridine
   enzyme: phenylalanine 4-monooxygenase (EC 1.14.16.1) [Homo sapiens PAH; Mus musculus Pah]
   note: natural substrates
   ids: MetaCyc RXN66-569
Gene names in square brackets are Swiss-Prot proteins with that EC number.

Pathway: L-phenylalanine degradation I (aerobic) (MetaCyc pathway; reactions matched in BKMS-react)